MNXR105835: Y+LAT2 Utilized transport

Reaction: Na(+) (MNXM27) [side 1] + L-glutamine (MNXM37) [side 1] + L-arginine (MNXM739527) [side 2] = Na(+) (MNXM27) [side 2] + L-glutamine (MNXM37) [side 2] + L-arginine (MNXM739527) [side 1]
Mass and charge balanced. Transport between compartments.
Compounds:
- Na(+) (MNXM27; chebi:29101), Na, charge 1, SMILES [Na+]
- L-glutamine (MNXM37; chebi:58359), C5H10N2O3, charge 0, SMILES NC(=O)CC[C@H]([NH3+])C(=O)[O-]
- L-arginine (MNXM739527; chebi:32682), C6H15N4O2, charge 1, SMILES NC(=[NH2+])NCCC[C@H]([NH3+])C(=O)[O-]

The same reaction in each source database:
- BiGG r1923 (Y+LAT2 Utilized transport): L-Glutamine [cytosol] + Sodium [cytosol] + L-Arginine [extracellular] = L-Arginine [cytosol] + L-Glutamine [extracellular] + Sodium [extracellular]
- Rhea 70835: L-arginine(in) + L-glutamine(out) + Na(+)(out) = L-arginine(out) + L-glutamine(in) + Na(+)(in)
- VMH r1923: Sodium [extracellular] + L-glutamine [extracellular] + L-arginine [cytosol] => Sodium [cytosol] + L-glutamine [cytosol] + L-arginine [extracellular]
